Level of organisation: Cellular
Cell type: B cell
Organ: immune system
Upstream events: Increase of Th2 cells producing IL-4
Downstream events: Exacerbation of systemic lupus erythematosus (SLE)
Life stages: All life stages
Sex: Mixed

Name: Increase of anti-DNA antibody from autoreactive B cell
Key event 1713, AOP-Wiki

Part of:
- Binding to estrogen receptor (ER)-α in immune cells leading to exacerbation of systemic lupus erythematosus (SLE) (AOP 314, as key event)

How it works:
The receptor for IL-4 is IL-4Rα, which expresses in B cells. IL-4 produced by Th2 stimulates B-cells to proliferate, to switch immunoglobulin classes, and to differentiate into plasma and memory cells. Anti-DNA antibodies are produced from autoreactive B cell. In murine models, addition of estrogen or prolactin can lead to an autoimmune phenotype with an increase in mature high-affinity autoreactive B cells (Daniel P. 2011).

How it is measured or detected:
[in vivo assay]
NZB/W F1 mice are used as model of SLE (Wu WM. 2000). BALB/c R4Ag-gamma 2b transgenic mice are used for evaluation of autoreactive B cells (Peeva E. 2005). These mice are administrated of the estrogen antagonist tamoxifen. Disruption of ERα (Bynote KK. 2008, Isenberg DA. 2007) and ovariectomy of NZB/W F1 mice are used as model of estrogen dysfunction (Daniel P. 2011). Survival and glomerulonephritis of these animals were evaluated.
Using female NZB/WF1 mice, silastic implants containing the powdered form of endocrine disruptors were placed subcutaneously on the back of ovariectomized mice. The implants were left in situ for 3 to 4 months and blood samples were collected periodically, and anti-DNA antibody was measured in ELISA using dsDNA (Yurino H. 2004).
[in vitro assay]
The amounts of anti-dsDNA, anti-glomerular antigens (GA), total IgG and IgM in the culture supernatants were measured by ELISA (Kanda N. 1999, Wu WM. 2000, Yurino H. 2004, Gabriela T. 2019, John LS. 2008, Wang Y.1996). Proliferative responses PBMCs or B cells were measured by [3H]-thymidine uptake, and the cell viability was assessed by a trypan blue exclusion test (Kanda N. 1999). Fluorescence activated cell sorting (FACScan) was used for the quantitated of total B cells and CD5+B cells expression in spleen and in peritoneal exudates or B cell subset analysis (Wu WM. 2000, Peeva E. 2005). Plaque forming cell (PFC) assay using autologous bromelain-treated erythrocytes (Br-RBC) was conducted to examine the effect of EDs on autoantibody production by B1 cells (Yurino H. 2004).
Enzyme-linked immunospot (ELISPOT) analysis confirmed a significant increase in the number of high-affinity anti-DNA antibody-secreting B cells in the spleens of E2-treated mice (Bynoe MS. 2000).

Taxonomic applicability:
Antibody production from B cells is common in humans, rodents, and other mammalian species. Since almost experiment are performed in female, it is considered that this event in SLE are noted more frequently in females.

References:
- Daniel, P., Allison, S., Yiming, Y., Ying-Yi, Z. and Laurence, M. Murine Models of Systemic Lupus erythematosus. Journal of Biomedicine and Biotechnology 2011: ArticleID 271694
- Wu WM., Lin, B.-F., Su, Y.-C., Suen, J.-L. Chiang, B.-L. (2000). Tamoxifen decreases renal inflammation and alleviates disease severity in autoimmune NZB/W F1 mice. Scandinavian Journal of Immunology 52(4): 393-400.
- Peeva, E., Venkatesh, J. and Diamond, B. (2005). Tamoxifen Blocks Estrogen-Induced B Cell Maturation but Not Survival. The Journal of Immunology 175: 1415-1423.
- Bynote, KK., Hackenberg, J. M., Korach, K.S., Lubahn, D. B., Lane, P. H.and Gould, K. A. (2008). Estrogen receptor-alpha deficiency attenuates autoimmune disease in (NZB xNZW) F1 mice. Genes and Immunity. 9: 137-152.
- Isenberg, DA., Manson, JJ., Ehrenstein, MR. and Rahman, A. (2007). Fifty years of anti-ds DNA antibodies: are we approaching journey’s end? Rheumatology 46:1052-6.
- Yurino, H., Ishikawa, S., Sato, T., Akadegawa, K., Ito, T., Ueha, S., Inadera, H. and Matsushima, K. (2004). Endocrine disruptors (environmental estrogens) enhance autoantibody production by B1 cells. Toxicological Sciences 81(1): 139-147.
- Kanda N. and Tamaki, K. (1999). Estrogen enhances immunoglobulin production by human PBMCs. The Journal of Allergy and Clinical Immunology 103(2): 282-288.
- Grimaldi CM, Cleary J, Dagtas AS, Moussai D, Diamond B. Estrogen alters thresholds for B cell apoptosis and activation. J Clin Invest. 2002;109(12):1625-33.
- Peeva E, Grimaldi C, Spatz L, Diamond B. Bromocriptine restores tolerance in estrogen-treated mice. J Clin Invest. 2000;106(11):1373-9.
- Gabriela, T., Yessia, H., Maria, R. B. and Mario, R. (2019), A Spontaneous Mouse Model of Lupus: Physiology and Therapy. IntechOpen Limited: 1-24.
- John, L. S., Jackie, E., Phil, R., Kenneth, S. K. and Gary, S. G. (2008), Impact of estrogen receptor deficiency on disease expression in the NZM2410 lupus prone mouse. Clin Immunol. 128(2): 259-268.
- Wang, Y., Hu, Q., Madri, J. A., Rollins, S.A., Chodera, A, and Matis, L. A. (1996), Amelioration of lupus-like autoimmune disease in NZB/W F1 mice after treatment with a blocking monoclonal antibody specific for complement component C5. Proc Natl Acad Sci U S A. 93(16):8563-8568.
- Bynoe MS, Grimaldi CM, Diamond B. Estrogen up-regulates Bcl-2 and blocks tolerance induction of naı¨ve B cells. PNAS 2000; 97(6):2703-8.